MIR23A: innate immunity interactions
Curated in InnateDB. Organism: Homo sapiens.

- EGR1 interacts with MIR23A (physical association; MIR23A dna). chromatin immunoprecipitation assay, lymphocyte, chronic myeloid leukemia cell line, PMID 20811575
- MIR23A interacts with IRF1 (transcriptional regulation; MIR23A rna, IRF1 rna). enzymatic study, epithelial cell, cervical cancer cell line, PMID 25461762